MNXR100642: Histidinol-phosphatase

Reaction: L-histidinol + phosphate = L-histidinol phosphate + H2O
Mass and charge balanced.
Compounds:
- L-histidinol (MNXM1281; chebi:57699), C6H12N3O, charge 1, SMILES [NH3+][C@H](CO)CC1=CNC=N1
- phosphate (MNXM9; chebi:43474), HO4P, charge -2, SMILES [H]OP(=O)([O-])[O-]
- L-histidinol phosphate (MNXM1482; chebi:57980), C6H11N3O4P, charge -1, SMILES [NH3+][C@H](COP(=O)([O-])[O-])CC1=CNC=N1
- H2O (WATER; mnx:WATER), H2O, charge 0, SMILES [H]O[H]
EC numbers: 3.1.3.15 (histidinol-phosphatase)

The same reaction in each source database:
- BiGG HISTP (Histidinol-phosphatase): L-Histidinol + Phosphate = H2O H2O + L-Histidinol phosphate
- BiGG HISTP_1 (Histidinol-phosphatase): H+ + L-Histidinol + Phosphate = H2O H2O + L-Histidinol phosphate
- BiGG HP (Histidinol-phosphatase, cytosol): L-Histidinol + Phosphate = H+ + H2O H2O + L-Histidinol phosphate
- BiGG HPh (Histidinol-phosphatase, chloroplast): L-Histidinol + Phosphate = H2O H2O + L-Histidinol phosphate
- KEGG R03013 (L-histidinol-phosphate phosphohydrolase): L-Histidinol phosphate + H2O <=> L-Histidinol + Orthophosphate
- MetaCyc HISTIDPHOS-RXN: L-histidinol phosphate + H2O => histidinol + phosphate
- Rhea 14465: L-histidinol phosphate + H2O = L-histidinol + phosphate
- ModelSEED rxn02160 (L-Histidinol-phosphate phosphohydrolase; HPpase; L-histidinol phosphate phosphatase; L-histidinol-phosphate phosphohydrolase; R03013; histidinol phosphatase; histidinol phosphate phosphatase; histidinol-phosphatase; histidinolphosphatase; histidinolphosphate phosphatase): H2O + L-histidinol-phosphate = Phosphate + L-Histidinol
- ModelSEED rxn27927 (L-histidinol phosphate phosphatase; HISTIDPHOS-RXN.d; HPpase; L-Histidinol-phosphate phosphohydrolase; L-histidinol-phosphate phosphohydrolase; histidinol phosphatase; histidinol phosphate phosphatase; histidinol-phosphatase; histidinolphosphatase; histidinolphosphate phosphatase): H2O + L-histidinol-phosphate = Phosphate + L-Histidinol
- ModelSEED rxn30698 (HISTIDPHOS-RXN; HPpase; L-Histidinol-phosphate phosphohydrolase; L-histidinol phosphate phosphatase; L-histidinol-phosphate phosphohydrolase; histidinol phosphatase; histidinol phosphate phosphatase; histidinol-phosphatase; histidinolphosphatase; histidinolphosphate phosphatase; reac_417): H2O + L-histidinol-phosphate = Phosphate + L-Histidinol
- VMH HISTP: Water + L-Histidinol phosphate => hydrogenphosphate + L-Histidinol
